Scheme of magnesium and calcium transporters and their interaction in the AD brain
Biometal Dyshomeostasis and Toxic Metal Accumulations in the Development of Alzheimer’s Disease. Yong Li, et al. Front Mol Neurosci. 2017;10:339. PMC5660707, F5

Scheme of magnesium and calcium transporters and their interaction in the AD brain. TRPM6/TRPM7, and MagT1, located in the cell membrane, facilitate Mg2+ influx, while SLC41A1 functions as a Na+/Mg2+ exchanger and mediates Mg2+ efflux. Meanwhile, cellular Ca2+ transport is mediated by VGCC, NMDAR and AMPAR, as well as P2X7R in the microglia. In the cytoplasm, activation of the PI3K/Akt/mTOR signaling pathway by Mg2+ is required for cell growth, proliferation and the inhibition of autophagy. An increase in Mg2+ levels down-regulates BACE1 expression, which decreases Aβ production from APP, whereas Ca2+ stabilizes γ-secretase to promote Aβ formation. It has also been reported that Mg2+ reduces tau hyper-phosphorylation by inhibiting GSK3β. More importantly, increased Mg2+ can block NMDAR-mediated Ca2+ influx in the post-synapse and P2X7R-mediated Ca2+ influx in microglia, thus alleviating the excitotoxicity and neuroinflammation caused by excessive Ca2+ influx in AD brain. TRPM6/TRPM7, transient receptor potential melastatin 6 and 7; MagT1, magnesium transporter 1; SLC41A1, solute carrier family 41 member 1; VGCC, voltage-gated Ca2+ channels; NMDAR, N-Methyl-D-Aspartic acid receptor; GSK3β, glycogen synthase kinase 3β; AMPAR, α-amino-3-hydroxy-5-methyl-4-isoxazolepropionic acid receptor; BACE1, beta-secretase 1; P2X7R, purinergic P2X7 receptor.

Text mining of the figure suggests these Homo sapiens genes: TRPM7, TRPM6, APP, IL1B, MTOR
